Lipopolysaccharide biosynthesis in Xylella fastidiosa (strain 9a5c)

Class: Bacterial outer membrane biogenesis

Member: 2-dehydro-3-deoxyphosphooctonate aldolase, gene kdsA (XF_1289), UniProt Q9PDU0, EC 2.5.1.55
  D-arabinose 5-phosphate + phosphoenolpyruvate + H2O = 3-deoxy-alpha-D-manno-2-octulosonate-8-phosphate + phosphate [RHEA:14053]
  Location: Cytoplasm
  Evidence for the pathway: by sequence model
Member: 3-deoxy-manno-octulosonate cytidylyltransferase, gene kdsB (XF_2299), UniProt Q9PB46, EC 2.7.7.38
  3-deoxy-alpha-D-manno-oct-2-ulosonate + CTP = CMP-3-deoxy-beta-D-manno-octulosonate + diphosphate [RHEA:23448]
  Location: Cytoplasm
  Evidence for the pathway: by sequence model
